RutR regulon
Rhodobacter sphaeroides 2.4.1, RegPrecise 3

Biological process: Pyrimidine utilization
Effector: Uracil
Regulator family: TetR
Regulator locus tag: RSP_0185, RSP_0186
Regulog: RutR - Rhodobacterales
Regulator type: Transcription factor
Regulation mode: repressor
Size: 7 genes in 4 operons
Method: comparative genomics reconstruction; positions are relative to the first gene's start codon

Regulated operons:
- rutR. Site: GTTTGACCGTCCGGTCAGGA at -80 (score 4.8). Genes: rutR (RSP_0186): Transcriptional regulator RutR of pyrimidine catabolism, TetR family.
- pydX-RSP_0188-pydA. Site: TATTTATCGTTTGGTAAAAA at -74 (score 5.4). Genes: pydX (RSP_0189): Pyridine nucleotide-disulphide oxidoreductase associated with reductive pyrimidine catabolism; RSP_0188: DedA family integral membrane protein; pydA (RSP_0187): Dihydropyrimidine dehydrogenase [NADP+] (EC 1.3.1.2).
- rutR. Sites: GTTCGACCATCCGGTCAGAT at -70 (score 4.8); ACCTGACCAAGCGGTCAATA at -36 (score 4.6). Genes: rutR (RSP_0185): Transcriptional regulator RutR of pyrimidine catabolism, TetR family.
- pydC-pydB. Sites: TATTGACCGCTTGGTCAGGT at -121 (score 4.8); ATCTGACCGGATGGTCGAAC at -87 (score 4.8). Genes: pydC (RSP_0184): Beta-ureidopropionase (EC 3.5.1.6); pydB (RSP_0183): phenylhydantoinase.
